Curated chemical-gene interactions, Comparative Toxicogenomics Database
Organism: Rattus norvegicus

Interactions in context:
- the compound inhibits the reaction [sodium arsenite results in increased activity of MAPK8 protein] (PMID 17658681)
- the compound inhibits the reaction [sodium arsenite results in increased activity of MAPK9 protein] (PMID 17658681)

Compound: O(2)-vinyl-1-(pyrrolidin-1-yl)diazen-1-ium-1,2-diolate (MeSH C107010)
